Relations of Homo sapiens SUCLG2 in Recon X, through Pathway Commons
The pairs below are inferred automatically from reactions and complexes. Any citations are for those, not for the pair itself.

SUCLG2 catalyses a step that follows the step catalysed by ACAA2 [PMID 7649996, 7775433, 7923814, 9469587, 9568246, 9765291 and 8 more]; ACAT1 [PMID 676035, 9765291, 13783048]; ACOT2 [PMID 9153233, 9765291, 10092594, 10578051, 10817395, 10944470 and 6 more]; ACOT7 [PMID 9153233, 9765291, 10092594, 10578051, 10817395, 10944470 and 6 more]; ACSL1 [PMID 9765291, 9784915, 10479480, 10675551, 11707336, 13783048]; ACSL3 [PMID 9765291, 9784915, 10479480, 10675551, 11707336, 13783048]; ACSL4 [PMID 9765291, 9784915, 10479480, 10675551, 11707336, 13783048]; ACSL5 [PMID 9765291, 9784915, 10479480, 10675551, 11707336, 13783048]; ADH1A [PMID 9765291, 13783048]; ADH1B [PMID 9765291, 13783048]; ADH1C [PMID 9765291, 13783048]; ADH4 [PMID 9765291, 13783048]; ADH5 [PMID 9765291, 13783048]; ADH6 [PMID 9765291, 13783048]; ADH7 [PMID 9765291, 13783048]; ALAS1 [PMID 2263504, 9765291, 13783048]; ALAS2 [PMID 2263504, 9765291, 13783048]; BCKDHB [PMID 2699399, 9665099, 9765291, 13783048]; CPT2 [PMID 9765291, 13783048]; CRAT [PMID 3759988, 9765291, 11257506, 13783048]; CS [PMID 9765291, 9933076, 13783048, 16006620]; DLD [PMID 1542694, 8076640, 9765290, 9765291, 10727444, 11477096 and 7 more]; DLST [PMID 1542694, 8076640, 9765290, 9765291, 10727444, 11477096 and 7 more]; ECHS1 [PMID 8188708, 9765291, 11580916, 13783048]; ENPP1 [PMID 1121274, 1679347, 3194209, 6378901, 8241273, 9765291 and 1 more].
SUCLG2 catalyses a step that follows the step catalysed by ENTPD1 [PMID 7592562, 9765291, 11923312, 11994049, 13163064, 13783048 and 1 more]; ENTPD3 [PMID 7592562, 9765291, 11923312, 11994049, 13163064, 13783048 and 1 more]; ENTPD8 [PMID 7592562, 9765291, 11923312, 11994049, 13163064, 13783048 and 1 more]; FASN [PMID 4424886, 4441366, 5099217, 8329439, 9765291, 10585886 and 3 more]; FDFT1 [PMID 656447, 3190233, 7616245, 7814412, 9765291]; GCAT [PMID 2263504, 9765291, 10712613, 13783048]; GLYAT [PMID 657530, 3707752, 9765291, 10079066, 10903396, 11406611 and 1 more]; HADHB [PMID 7649996, 7775433, 7923814, 9469587, 9568246, 9765291 and 8 more]; HMGCS2 [PMID 7893153, 9765291, 13783048]; LDHA [PMID 4066712, 7814412, 9765291]; LDHAL6B [PMID 4066712, 7814412, 9765291]; LDHB [PMID 4066712, 7814412, 9765291]; MCAT [PMID 9765291, 12882974, 13783048]; MCCC1 [PMID 7059658, 9765291, 13783048]; MCCC2 [PMID 7059658, 9765291, 13783048]; MMUT [PMID 2567699, 8990001, 9765290, 9765291, 10727444, 12438653 and 9 more]; NAGS [PMID 7126172, 8898873, 9765291, 12459178, 12594532, 13783048]; OGDH [PMID 1542694, 8076640, 9765290, 9765291, 10727444, 11477096 and 7 more]; OXCT1 [PMID 9765291, 10964512, 11756565]; OXCT2 [PMID 9765291, 10964512, 11756565]; PANK1 [PMID 1121274, 1679347, 3194209, 6378901, 8241273, 9765291 and 1 more]; PANK2 [PMID 1121274, 1679347, 3194209, 6378901, 8241273, 9765291 and 1 more]; PANK3 [PMID 1121274, 1679347, 3194209, 6378901, 8241273, 9765291 and 1 more]; PANK4 [PMID 1121274, 1679347, 3194209, 6378901, 8241273, 9765291 and 1 more]; PDHX [PMID 1542694, 9765291].
SUCLG2 catalyses a step that follows the step catalysed by SCD [PMID 8076640, 9620315, 9765291, 13783048]; SCD5 [PMID 8076640, 9620315, 9765291, 13783048]; SCP2 [PMID 9765291, 10706581, 13783048]; SDHA [PMID 6945861, 9765291]; SDHB [PMID 6945861, 9765291]; SDHC [PMID 6945861, 9765291]; SDHD [PMID 6945861, 9765291]; SDS [PMID 34392, 6151837, 7696329, 9765291, 11322891, 12545200 and 2 more]; SLC25A10 [PMID 9765291, 14598172]; SLC25A16 [PMID 9765291, 13783048, 14598172]; SPR [PMID 1735445, 1988962, 2355017, 6361812, 7892212, 9765291 and 1 more]; SUCLA2 [PMID 9765291, 13783048]; TUBA8 [PMID 8188708, 9765291, 11580916, 13783048]; UROD [PMID 4424886, 4441366, 5099217, 8329439, 9765291, 10585886 and 1 more].
SUCLG2 catalyses a step that precedes the step catalysed by ABCD1 [PMID 9765291, 14598172]; ACAA2 [PMID 7649996, 7775433, 7923814, 9469587, 9568246, 9765291 and 10 more]; ACADM [PMID 2565344, 3035565, 9765291, 9819701, 13783048, 20195903 and 1 more]; ACADS [PMID 2565344, 3035565, 9765291, 13783048, 20195903, 20490924]; ACADVL [PMID 9765291, 13783048, 20195903, 20490924]; ACAT1 [PMID 676035, 3709573, 9765290, 9765291, 10727444, 13181903 and 5 more]; ACOT2 [PMID 9153233, 9765291, 10092594, 10578051, 10817395, 10944470 and 6 more]; ACOT7 [PMID 9153233, 9765291, 10092594, 10578051, 10817395, 10944470 and 6 more]; ACSL1 [PMID 9765291, 9784915, 10479480, 10675551, 11707336, 13783048]; ACSL3 [PMID 9765291, 9784915, 10479480, 10675551, 11707336, 13783048]; ACSL4 [PMID 9765291, 9784915, 10479480, 10675551, 11707336, 13783048]; ACSL5 [PMID 9765291, 9784915, 10479480, 10675551, 11707336, 13783048]; ACSM1 [PMID 3297476, 9765290, 9765291, 10434065, 10727444, 11470804 and 6 more]; ACSS1 [PMID 4326157, 9765290, 9765291, 10727444, 11150295, 13181903 and 6 more]; ADH1A [PMID 9765291, 13783048]; ADH1B [PMID 9765291, 13783048]; ADH1C [PMID 9765291, 13783048]; ADH4 [PMID 9765291, 13783048]; ADH5 [PMID 9765291, 13783048]; ADH6 [PMID 9765291, 13783048]; ADH7 [PMID 9765291, 13783048]; ALAS1 [PMID 2263504, 9765291]; ALAS2 [PMID 2263504, 9765291]; ALDH6A1 [PMID 1527093, 6418146, 9765290, 9765291, 10727444, 10947204 and 5 more]; BCKDHA [PMID 1429740, 2188967, 2914958, 7918575, 9765290, 9765291 and 9 more].
SUCLG2 catalyses a step that precedes the step catalysed by BCKDHB [PMID 1429740, 2188967, 2699399, 2914958, 7918575, 9665099 and 11 more]; CPT2 [PMID 1528846, 1988962, 7711730, 9765290, 9765291, 10727444 and 6 more]; CRAT [PMID 3759988, 9765291, 11257506, 13783048]; DBT [PMID 1429740, 2188967, 2914958, 7918575, 9765290, 9765291 and 9 more]; DLD [PMID 1429740, 1542694, 2188967, 2914958, 3174635, 7918575 and 22 more]; DLST [PMID 1542694, 2188967, 8076640, 9727038, 9765290, 9765291 and 12 more]; ECHS1 [PMID 9765291, 13783048, 20195903, 20490924]; ENPP1 [PMID 1121274, 1679347, 3194209, 6378901, 8241273, 9765291 and 1 more]; ENTPD1 [PMID 7592562, 9765291, 13783048]; ENTPD3 [PMID 7592562, 9765291, 13783048]; ENTPD8 [PMID 7592562, 9765291, 13783048]; FASN [PMID 4424886, 4441366, 5099217, 8329439, 9765291, 10585886 and 3 more]; FDFT1 [PMID 656447, 3190233, 7616245, 7814412, 9765291]; GCAT [PMID 2263504, 3536927, 9765290, 9765291, 10712613, 10727444 and 5 more]; GLYAT [PMID 657530, 3707752, 9765291, 10079066, 10903396, 11406611 and 1 more]; GMPS [PMID 4073493, 9765291, 13783048]; HADH [PMID 9765291, 13783048, 20195903, 20490924]; HADHB [PMID 1550553, 7649996, 7775433, 7923814, 9469587, 9568246 and 17 more]; LDHA [PMID 4066712, 7814412, 9765291]; LDHAL6B [PMID 4066712, 7814412, 9765291]; LDHB [PMID 4066712, 7814412, 9765291]; MCAT [PMID 9765291, 12882974, 13783048]; MCCC1 [PMID 7059658, 9765291, 13783048]; MCCC2 [PMID 7059658, 9765291, 13783048]; MMUT [PMID 8990001, 9765291].
SUCLG2 catalyses a step that precedes the step catalysed by NAGS [PMID 7126172, 8898873, 9765291, 12459178, 12594532, 13783048]; OGDH [PMID 1542694, 8076640, 9765290, 9765291, 10727444, 11477096 and 8 more]; OXCT1 [PMID 9765291, 10964512, 11756565]; OXCT2 [PMID 9765291, 10964512, 11756565]; PANK1 [PMID 1121274, 1679347, 3194209, 6378901, 8241273, 9765291 and 1 more]; PANK2 [PMID 1121274, 1679347, 3194209, 6378901, 8241273, 9765291 and 1 more]; PANK3 [PMID 1121274, 1679347, 3194209, 6378901, 8241273, 9765291 and 1 more]; PANK4 [PMID 1121274, 1679347, 3194209, 6378901, 8241273, 9765291 and 1 more]; PDHA1 [PMID 3174635, 9045657, 9765290, 9765291, 10727444, 12372595 and 7 more]; PDHA2 [PMID 3174635, 9045657, 9765290, 9765291, 10727444, 12372595 and 7 more]; PDHB [PMID 3174635, 9045657, 9765290, 9765291, 10727444, 12372595 and 7 more]; PDHX [PMID 1542694, 3174635, 9045657, 9765290, 9765291, 10727444 and 8 more]; SCD [PMID 8076640, 9620315, 9765291, 13783048]; SCD5 [PMID 8076640, 9620315, 9765291, 13783048]; SCP2 [PMID 9765291, 10706581, 13783048]; SDHA [PMID 6945861, 8682198, 9765290, 9765291, 10727444, 13181903 and 16 more]; SDHB [PMID 6945861, 8682198, 9765290, 9765291, 10727444, 13181903 and 16 more]; SDHC [PMID 6945861, 8682198, 9765290, 9765291, 10727444, 13181903 and 16 more]; SDHD [PMID 6945861, 8682198, 9765290, 9765291, 10727444, 13181903 and 16 more]; SLC25A10 [PMID 9765291, 14598172]; SLC25A16 [PMID 9765291, 13783048, 14598172]; SPR [PMID 1735445, 1988962, 2355017, 6361812, 7892212, 9765291 and 1 more]; SUCLA2 [PMID 9765291, 13783048]; SUCLG1 [PMID 9765291, 13783048]; UROD [PMID 4424886, 4441366, 5099217, 8329439, 9765291, 10585886 and 1 more].
SUCLG2 controls consumption of coenzyme A(4-) [PMID 9765291, 13783048]; itaconate(2-) [PMID 13783048]; itaconyl-CoA(5-) [PMID 13783048]; mesaconate(2-) [PMID 13783048]; mesaconyl-CoA [PMID 13783048]; succinate(2-) [PMID 9765291]; succinyl-CoA(5-) [PMID 9765290, 9765291, 10727444, 13181903, 15234968, 17668387 and 2 more].
SUCLG2 controls production of coenzyme A(4-) [PMID 9765290, 9765291, 10727444, 13181903, 13783048, 15234968 and 3 more]; itaconate(2-) [PMID 13783048]; itaconyl-CoA(5-) [PMID 13783048]; mesaconate(2-) [PMID 13783048]; mesaconyl-CoA [PMID 13783048]; succinate(2-) [PMID 9765290, 9765291, 10727444, 13181903, 15234968, 17668387 and 2 more]; succinyl-CoA(5-) [PMID 9765291].
SUCLG2 is in a complex with SUCLG1 [PMID 14681455, 15234968, 32627745].